A KEGG ortholog group

## Reactions catalysed
- dUTP + H2O <=> dUMP + Diphosphate (R02100)
- 5-Fluorodeoxyuridine triphosphate + H2O <=> 5-Fluorodeoxyuridine monophosphate + Diphosphate (R11896)

## Pathways
- Pyrimidine metabolism (map00240)
- Drug metabolism - other enzymes (map00983)
- Metabolic pathways (map01100)
- Nucleotide metabolism (map01232)

## Modules
- Pyrimidine deoxyribonucleotide biosynthesis, UDP => dTTP (M00938)

## Diseases
- Bone marrow failure syndrome (H02529)

## Functional classification
- KEGG Orthology (KO) > Brite Hierarchies > Protein families: genetic information processing > DNA repair and recombination proteins
- Enzymes > 3. Hydrolases > 3.6  Acting on acid anhydrides > 3.6.1  In phosphorus-containing anhydrides > 3.6.1.23  this ortholog
- DNA repair and recombination proteins > Eukaryotic type > Other factors with a suspected DNA repair function > Modulation of nucleotide pools
- DNA repair and recombination proteins > Prokaryotic type > Other factors with a suspected DNA repair function > Modulation of nucleotide pools

This ortholog is dUTP diphosphatase.
KEGG ortholog K01520
Symbol: dut, DUT
EC: 3.6.1.23

## Genes in model organisms
- Homo sapiens (human): DUT
- Mus musculus (house mouse): Dut
- Drosophila melanogaster (fruit fly): dUTPase
- Caenorhabditis elegans (nematode): dut-1
- Saccharomyces cerevisiae (budding yeast): DUT1
- Arabidopsis thaliana (thale cress): DUT1
- Escherichia coli K-12 MG1655: dut
- Bacillus subtilis subsp. subtilis 168: yncF, yosS
- Rattus norvegicus (rat): Dut
- Danio rerio (zebrafish): 110438480, dut
- Schizosaccharomyces pombe (fission yeast): dut1
- Oryza sativa japonica (Japanese rice): 4333679
- Mycobacterium tuberculosis H37Rv: dut
- Pseudomonas aeruginosa PAO1: dut

## Cross-references
- COG: COG0756
- GO: 0004170

## References
- Ladner RD et al. Characterization of distinct nuclear and mitochondrial forms of human deoxyuridine triphosphate nucleotidohydrolase. J Biol Chem 271:7745-51 (1996) PMID:8631816
- Mol CD et al. Human dUTP pyrophosphatase: uracil recognition by a beta hairpin and active sites formed by three separate subunits. Structure 4:1077-92 (1996) PMID:8805593
